Curated chemical-gene interactions, Comparative Toxicogenomics Database
Organism: Rattus norvegicus

Interactions in context:
- [sodium arsenite co-treated with Cadmium Chloride co-treated with lead acetate co-treated with Mercuric Chloride co-treated with the compound co-treated with nickel chloride co-treated with manganese chloride co-treated with ferric chloride] results in decreased expression of ALB protein (PMID 17657459)

Compound: chromium trioxide (MeSH C028801)
